2,3-Bis-O-(geranylgeranyl)glycerol 1-phosphate (cpd02824) in ModelSEED biochemistry

formula C43H71O6P, charge -2, mass 715.0; SMILES CC(C)=CCC/C(C)=C/CC/C(C)=C/CC/C(C)=C/COC[C@@H](COP(=O)([O-])[O-])OC/C=C(\C)CC/C=C(\C)CC/C=C(\C)CCC=C(C)C; InChIKey WHMXLRRVANEOOG-MVFIEKMPSA-L

Synonyms: (2S)-2,3-bis({[(2E,6E,10E)-3,7,11,15-tetramethylhexadeca-2,6,10,14-tetraen-1-yl]oxy})propyl phosphate; (S)-2,3-di-O-geranylgeranylglyceryl phosphate; 2,3-Bis-O-(geranylgeranyl)-sn-glycerol-1-phosphate; 2,3-Digeranylgeranyl sn-glycerol 1-phosphate; 2,3-bis-O-geranylgeranyl-sn-glycerol 1-phosphate; 2,3-bis-O-(geranylgeranyl)-sn-glycerol 1-phosphate; 2,3-di-O-geranylgeranyl-sn-glycerol 1-phosphate; DGGGP

KEGG C04638; MetaCyc BIS-GERANYLGERANYLGLYCEROL-PHOSPHATE; ChEBI 58837

Formed in:
- Geranylgeranyl diphosphate + sn-3-O-(Geranylgeranyl)glycerol 1-phosphate <=> PPi + 2,3-Bis-O-(geranylgeranyl)glycerol 1-phosphate (rxn03114, EC 2.5.1.42)
- Geranylgeranyl diphosphate + sn-3-O-(geranylgeranyl)glyceryl 1-phosphate <=> PPi + 2,3-Bis-O-(geranylgeranyl)glycerol 1-phosphate (rxn17642, EC 2.5.1.42)
- H2O [inside] + ATP [inside] + 2,3-Bis-O-(geranylgeranyl)glycerol 1-phosphate [inside] => ADP [inside] + Phosphate [inside] + H+ [inside] + 2,3-Bis-O-(geranylgeranyl)glycerol 1-phosphate [outside] (rxn18192, EC 3.6.3.1)
- A + 2,3-Bis-(O-phytanyl)-sn-glycerol 1-phosphate <=> 2,3-Bis-O-(geranylgeranyl)glycerol 1-phosphate + AH2 (rxn40163, EC 1.3.99.34)
- 16 Oxidized-ferredoxins + 2,3-Bis-(O-phytanyl)-sn-glycerol 1-phosphate <=> 16 H+ + 2,3-Bis-O-(geranylgeranyl)glycerol 1-phosphate + 16 Reduced-ferredoxins (rxn45744)
- 8 NAD-P-OR-NOP + 2,3-Bis-(O-phytanyl)-sn-glycerol 1-phosphate <=> 8 H+ + 2,3-Bis-O-(geranylgeranyl)glycerol 1-phosphate + 8 NADH-P-OR-NOP (rxn46348, EC 1.3.1.101)
- 2,3-Bis-(O-phytanyl)-sn-glycerol 1-phosphate + 8 oxidized 2[4Fe-4S]-[ferredoxin] <=> 16 H+ + 2,3-Bis-O-(geranylgeranyl)glycerol 1-phosphate + 8 reduced 2[4Fe-4S]-[ferredoxin] (rxn50474)
- 8 Sulfur-Acceptors + 2,3-Bis-(O-phytanyl)-sn-glycerol 1-phosphate <=> 16 H+ + 2,3-Bis-O-(geranylgeranyl)glycerol 1-phosphate + 8 Donor-H2 (rxn55669)
Consumed in:
- CTP + H+ + 2,3-Bis-O-(geranylgeranyl)glycerol 1-phosphate <=> PPi + CDP-2,3-bis-O-(geranylgeranyl)-sn-glycerol (rxn14345, EC 2.7.7.67)
- 8 NADH + 8 H+ + 2,3-Bis-O-(geranylgeranyl)glycerol 1-phosphate => 8 NAD + 2,3-Bis-(O-phytanyl)-sn-glycerol 1-phosphate (rxn40157, EC 1.3.1.101)
- 8 NADPH + 8 H+ + 2,3-Bis-O-(geranylgeranyl)glycerol 1-phosphate => 8 NADP + 2,3-Bis-(O-phytanyl)-sn-glycerol 1-phosphate (rxn40158)